PqsD (pqsD, PA0999)

Organism: Pseudomonas aeruginosa PAO1
EC: 2.3.1.230
Location: Cytoplasmic
General function: secondary metabolite biosynthetic process, fatty acid biosynthetic process, metabolic process, lipid biosynthetic process
Specific function: 3-oxoacyl-[acyl-carrier-protein] synthase activity, transferase activity, transferring acyl groups other than amino-acyl groups, catalytic activity, transferase activity, transferring acyl groups

Reactions
Anthraniloyl-CoA + Malonyl-CoA => 2-aminobenzoylacetyl-CoA + Coenzyme A + CO2
anthraniloyl-CoA + malonyl-CoA + H+ => 4-hydroxy-2(1H)-quinolone + CO2 + 2 coenzyme A
anthraniloyl-CoA + 3-oxodecanoate + H+ => 2-heptyl-4(1H)-quinolone + CO2 + coenzyme A + H2O
anthraniloyl-CoA + malonyl-CoA + H + => 4-hydroxy-2(1 H)-quinolone + CO 2 + 2 coenzyme A
anthraniloyl-CoA + 3-oxodecanoate + H + => 2-heptyl-4(1 H)-quinolone + CO 2 + coenzyme A + H 2O

Metabolites
Malonyl-CoA; Hydrogen; 2-aminobenzoylacetyl-CoA; Coenzyme A; Carbon dioxide

Gene Ontology
Function: 3-oxoacyl-[acyl-carrier-protein] synthase activity; transferase activity, transferring acyl groups other than amino-acyl groups; catalytic activity; transferase activity, transferring acyl groups
Process: secondary metabolite biosynthetic process; fatty acid biosynthetic process; metabolic process; lipid biosynthetic process